nitric oxide reductase subunit B
KEGG ortholog K04561
Symbol: norB
EC: 1.7.2.5

## Reactions catalysed
  2 Nitric oxide + 2 Ferrocytochrome c + 2 H+ <=> Nitrous oxide + 2 Ferricytochrome c + H2O (R00294)

## Pathways
  Nitrogen metabolism (map00910)
  Metabolic pathways (map01100)
  Microbial metabolism in diverse environments (map01120)
  Nitrogen cycle (map01310)

## Modules
  Denitrification, nitrate => nitrogen (M00529)
  Nitrogen cycle (M01069)

## Functional classification
  Enzymes > 1. Oxidoreductases > 1.7  Acting on other nitrogenous compounds as donors > 1.7.2  With a cytochrome as acceptor > 1.7.2.5  nitric oxide reductase (cytochrome c)

## Genes in model organisms
  Pseudomonas aeruginosa PAO1: norB
  Synechocystis sp. PCC 6803: norB

## Cross-references
  COG: COG3256
  TC: 3.D.4.10

## References
  Heiss B et al. Formation of the N-N bond from nitric oxide by a membrane-bound cytochrome bc complex of nitrate-respiring (denitrifying) Pseudomonas stutzeri. J Bacteriol 171:3288-97 (1989) PMID:2542222
  Suzuki M et al. Gene structure and expression profile of cytochrome bc nitric oxide reductase from Hydrogenobacter thermophilus TK-6. Biosci Biotechnol Biochem 70:1666-71 (2006) doi:10.1271/bbb.60018
